Causal activity model. Organism: Homo sapiens.

1. sphingosine kinase activity, enabled by SPHK1 [direct assay: PMID 10802064]
   sphingosine(1+) (located in cytosol) => sphingosine 1-phosphate(1-) (located in cytosol) [PMID 10802064]
   occurs in: cytosol [PMID 14575709]
   part of: sphinganine-1-phosphate biosynthetic process [PMID 10802064]

2. transmembrane transporter activity, enabled by SPNS2 [direct assay: PMID 37224812]
   sphingosine 1-phosphate(1-) (located in cytosol) => sphingosine 1-phosphate(1-) (located in extracellular region) [PMID 37224812]
   occurs in: plasma membrane [PMID 37224812]
   part of: lipid export from cell [PMID 37224812]

3. protein-cysteine S-palmitoyltransferase activity, enabled by ZDHHC5 [direct assay: PMID 29185452]
   input: S1PR1 [PMID 29185452]
   occurs in: plasma membrane [PMID 29185452]
   part of: protein palmitoylation [PMID 29185452]
   directly positively regulates (+) step 4 (S1PR1 sphingosine-1-phosphate receptor activity) [direct assay: PMID 29185452]

4. sphingosine-1-phosphate receptor activity, enabled by S1PR1 [direct assay: PMID 9488656]
   occurs in: plasma membrane [PMID 29185452]
   part of: sphingosine-1-phosphate receptor signaling pathway [PMID 22344443]
   small-molecule activator (+): sphingosine 1-phosphate(1-) (located in extracellular region)

Gene products: S1PR1, SPHK1, SPNS2, ZDHHC5

Model: SPHK1-SPNS2-S1PR1: S1P synthesis, export and receptor activation (Human)